cyanidin
organism not stated, Comparative Toxicogenomics Database, MeSH C017154

Cyanidin results in decreased activity of protein:
- ALOX15 (PMID 3101704)
